The Progesterone Receptor Membrane-associated Component 2 (PGRMC2) Family (TC 9.B.433)
============================================================

Transporter Classification Database family. Class 9: Incompletely Characterized Transport Systems; subclass 9.B: Putative transport proteins. 6 transport systems.

9.B.433.1.1  The progesterone receptor membrane component 2, PGRMC2 of 223 aas and1 TMS near the N-terminus. (see family description; it forms a complex with the dopamine transporter (TC#2.A.22.1.3) (Piniella et al. 2021).
Example: PGRMC2 of Homo sapiens
Protein: PGRMC2 (O15173) - Membrane-associated progesterone receptor component 2 - Homo sapiens (Human) - 1 TMS - Membrane / Single-pass membrane protein

9.B.433.1.2  Membrane-associated progesterone-binding protein 4 isoform X2of 239 aas and 1 TM
Example: PGR of Spinacia oleracea
Protein: XP_021845275.1 - membrane-associated progesterone-binding protein 4 isoform X2 - Spinacia oleracea - 1 TMS

9.B.433.1.3  Uncharacterized protein of 239 aas and 1 TMS
Example: UP of Tribonema minus
Protein: KAG5180758.1 - hypothetical protein JKP88DRAFT_200130 - Tribonema minus

9.B.433.1.4  Neuferricin-like protein of 540 aa
Example: Neuferricin-like protein of Porphyridium purpureum
Protein: KAA8496383.1 - Neuferricin-like - Porphyridium purpureum

9.B.433.1.5  PGRMC1 (Membrane-associated progesterone receptor component 1) of 195 aas and one N-terminal TMS. It is a component of a progesterone-binding protein complex (Ryu et al. 2017). It has several reported cellular functions (heme homeostasis, interaction with CYPs), and is required for the maintenance of uterine histoarchitecture and normal female reproductive lifespan. It is also an intracellular heme chaperone, regulating heme synthesis via interactions with FECH. It acts as a heme donor for at least some hemoproteins (Piel et al. 2016). It facilitates Ca2+ signal amplification between endosomes and the endoplasmic reticulum (Gunaratne et al. 2023). It is a TPC1 (TC # 1.A.1.11.25) interactor. This gene (RMC1) is associated with vegetarianism (Yaseen et al. 2023).
Example: PGRMC1 of Homo sapiens
Protein: PGRMC1 (O00264) - Membrane-associated progesterone receptor component 1 - Homo sapiens (Human) - 1 TMS - Microsome membrane / Single-pass membrane protein

9.B.433.2.1  Membrane steroid-binding protein 2 of 194 aas and 1 N-terminal TMS.
Example: Steroid binding protein of Drosophila eugracilis
Protein: XP_017077840.2 - membrane steroid-binding protein 2 - Drosophila eugracilis